MNXR203839: reaction in the MetaNetX namespace

Reaction: aflatoxin B1 C(6a)-monoaldehyde (MNXM10642) + NADP(+) (MNXM5) = H(+) (MNXM1) + aflatoxin B1 dialdehyde (MNXM735520) + NADPH (MNXM738702)
Mass and charge balanced.
Compounds:
- aflatoxin B1 C(6a)-monoaldehyde (MNXM10642; chebi:233587), C17H15O8, charge -1, SMILES COC1=C2C3=C(C(=O)CC3)C(=O)OC2=C(C(C=O)C(O)CO)C([O-])=C1
- NADP(+) (MNXM5; chebi:58349), C21H25N7O17P3, charge -3, SMILES NC(=O)C1=CC=C[N+]([C@@H]2O[C@H](COP(=O)([O-])OP(=O)([O-])OC[C@H]3O[C@@H](N4C=NC5=C4N=CN=C5N)[C@H](OP(=O)([O-])[O-])[C@@H]3O)[C@@H](O)[C@H]2O)=C1
- H(+) (MNXM1; mnx:PROTON), H, charge 1, SMILES [H+]
- aflatoxin B1 dialdehyde (MNXM735520; chebi:133967), C17H13O8, charge -1, SMILES COC1=C2C3=C(C(=O)CC3)C(=O)OC2=C(C(C=O)C(O)C=O)C([O-])=C1
- NADPH (MNXM738702; chebi:57783), C21H26N7O17P3, charge -4, SMILES NC(=O)C1=CN([C@@H]2O[C@H](COP(=O)([O-])OP(=O)([O-])OC[C@H]3O[C@@H](N4C=NC5=C4N=CN=C5N)[C@H](OP(=O)([O-])[O-])[C@@H]3O)[C@@H](O)[C@H]2O)C=CC1

The same reaction in each source database:
- Rhea 84055: aflatoxin B1 dialdehyde + NADPH + H(+) = aflatoxin B1 C(6a)-monoaldehyde + NADP(+)
